PRPF18: pathway-derived functional interactions
Reactome functional interaction network. Organism: Homo sapiens.

- PRPF18 acts on [catalysis, shared input] C9ORF78, LENG1, NKAP.
- PRPF18 is acted on by [catalysis, same complex, shared input] ACIN1, ALYREF, AQR, BCAS2, BUD31, CASC3, CCDC12, CDC40, CDC5L, CHERP, CRNKL1, CTNNBL1, CWC15, CWC22, DDX39B, DDX46, DDX5, DHX15, EFTUD2, EIF4A3, FUS, GTF2F1, GTF2F2, HNRNPA1, HNRNPA2B1, HNRNPA3, HNRNPC, HNRNPD, HNRNPF, HNRNPH1, HNRNPH2, HNRNPK, HNRNPL, HNRNPM, HNRNPR, HNRNPU, HSPA8, ISY1, MAGOH, MAGOHB, MTREX, NCBP1, NCBP2, PCBP1, PCBP2, PHF5A, PLRG1, PNN, POLR2A, POLR2B, POLR2C, POLR2D, POLR2E, POLR2F, POLR2G, POLR2H, POLR2I, POLR2J, POLR2K, POLR2L, PPIE, PPIG, PPIL1, PPIL2, PPIL3, PPIL4, PPWD1, PQBP1, PRCC, PRPF19, PRPF8, PTBP1, PUF60, RBM10, RBM17, RBM22, RBM8A, RBMX, RNPS1, SAP18, SMNDC1, SNRNP200, SNRNP40, SNRPA1, SNRPB, SNRPB2, SNRPD1, SNRPD2, SNRPD3, SNRPE, SNRPF, SNRPG, SNRPN, SNW1, SRRM1, SRRM2, SRRT, SRSF1, SRSF10, SRSF11, SRSF12, SRSF2, SRSF3, SRSF4, SRSF5, SRSF6, SRSF7, SRSF8, SRSF9, SYF2, TRA2B, U2SURP, UPF3B, WBP11, XAB2, YBX1, ZNF830.
- PRPF18 is acted on by [catalysis, shared input] CWC25, DHX35, DHX38, GPATCH1, NSRP1, WDR70, YJU2.
- PRPF18 is functionally linked, without direction, to [same complex, shared input] CACTIN, DDX41, DHX8, FAM32A, FAM50A, PRKRIP1, SDE2, SLU7, STEEP1.